Organism: Mus musculus

Receptors in cell-cell communication lists:
- Itga1+Itgb1: listed by LIANA mouse consensus
- Itga10+Itgb1: listed by LIANA mouse consensus
- Itga11+Itgb1: listed by LIANA mouse consensus
- Itga2+Itgb1: listed by LIANA mouse consensus

Ligand: Col24a1
Protein name: Collagen alpha-1(XXIV) chain